Kinase: MAPKAPK5 (MAPK activated protein kinase 5)
Species: Homo sapiens
Database: PhosphoSitePlus kinase-substrate dataset
Notation: residue and position, then seven residues on each side, with modifiable residues in lower case

Substrates (7):
- DNAJB1 (DnaJ heat shock protein family (Hsp40) member B1): S171 VTHDLRVsLEEIysG in DnaJ_C (in vivo and in vitro); S151 VNFGRsRsAQEPARK (in vivo and in vitro); S149 TNVNFGRsRsAQEPA (in vivo and in vitro)
- WNK4 (WNK lysine deficient protein kinase 4): S575 PFLFRHAsYSSTTSD (in vitro, mouse kinase)
- RHEB (Ras homolog, mTORC1 binding): S130 LHMERVIsYEEGkAL in Ras (in vitro, mouse kinase); S130 LHMERVIsYEEGkAL in Ras (in vivo)
- SEPTIN8 (septin 8): S192 IAKADTIskSELHkF in Septin (in vitro); S163 FITPTGHsLKSLDLV in Septin (in vitro)
- KALRN (kalirin RhoGEF kinase): S487 DVLQRPLsPGNSESL (in vitro)
- TH (tyrosine hydroxylase): S19 KGFRRAVsELDAKQA in TOH_N (in vitro); S404 GELLHCLsEEPEIRA in Biopterin_H (in vitro); S40 RFIGRRQsLIEDARK in TOH_N (in vitro)
- TP53 (tumor protein p53): S37 NVLsPLPsQAMDDLM in TAD2 (in vivo and in vitro)
